1,3-dihexadecanoyl-2-(9Z-octadecenoyl)glycerol + H2O = 2-(9Z-octadecenoyl)-3-hexadecanoyl-sn-glycerol + hexadecanoate + H(+)
Rhea reaction RHEA:40635

Left side:
- 1,3-dihexadecanoyl-2-(9Z-octadecenoyl)glycerol [1,3-dipalmitoyl-2-oleoylglycerol]: CHEBI:75688; formula C53H100O6, charge 0; SMILES CCCCCCCC/C=C\CCCCCCCC(=O)OC(COC(=O)CCCCCCCCCCCCCCC)COC(=O)CCCCCCCCCCCCCCC
- H2O [water]: CHEBI:15377; formula H2O, charge 0; SMILES O
Right side:
- 2-(9Z-octadecenoyl)-3-hexadecanoyl-sn-glycerol [2-oleoyl-3-palmitoyl-sn-glycerol]: CHEBI:75546; formula C37H70O5, charge 0; SMILES CCCCCCCC/C=C\CCCCCCCC(=O)O[C@H](CO)COC(=O)CCCCCCCCCCCCCCC
- hexadecanoate: CHEBI:7896; formula C16H31O2, charge -1; SMILES CCCCCCCCCCCCCCCC(=O)[O-]
- H(+) [hydron]: CHEBI:15378; formula H, charge 1; SMILES [H+]
Reaction SMILES (left to right): CCCCCCCC/C=C\CCCCCCCC(=O)OC(COC(=O)CCCCCCCCCCCCCCC)COC(=O)CCCCCCCCCCCCCCC.[H]O[H]>>CCCCCCCC/C=C\CCCCCCCC(=O)O[C@H](CO)COC(=O)CCCCCCCCCCCCCCC.CCCCCCCCCCCCCCCC(=O)[O-].[H+]
Status: approved, chemically balanced.
Specific form of: 1,3-dihexadecanoyl-2-(9Z-octadecenoyl)glycerol + H2O = 1-hexadecanoyl-2-(9Z-octadecenoyl)-glycerol + hexadecanoate + H(+) (RHEA:40979)

Literature: PMID:7078358
